iEC55989_1330: Arginine and Proline Metabolism
Organism: Escherichia coli 55989
41 reactions and 40 genes.

reaction | equation | compartment | EC | gene rule | PMID
ACODA: Acetylornithine deacetylase | N2-Acetyl-L-ornithine + H2O => Acetate + Ornithine | cytosol | 3.5.1.16, 3.5.1.14 | argE [EC55989_4439] | -
OCBT: Ornithine carbamoyltransferase | Carbamoyl phosphate + Ornithine <=> L-Citrulline + H+ + Phosphate | cytosol | 2.1.3.3 | argI [EC55989_4812] | -
ARGSS: Argininosuccinate synthase | L-Aspartate + ATP + L-Citrulline => AMP + N(omega)-(L-Arginino)succinate + H+ + Diphosphate | cytosol | 6.3.4.5 | argG [EC55989_3591] | -
ARGSL: Argininosuccinate lyase | N(omega)-(L-Arginino)succinate <=> L-Arginine + Fumarate | cytosol | 4.3.2.1 | argH [EC55989_4442] | -
ARGDC: Arginine decarboxylase | L-Arginine + H+ => Agmatine + CO2 | cytosol | 4.1.1.19 | adiA [EC55989_4608] | -
AGMT: Agmatinase | Agmatine + H2O => Putrescine + Urea | cytosol | 3.5.3.11 | speB [EC55989_3229] | -
PTRCTA: Putrescine Transaminase | 2-Oxoglutarate + Putrescine => 4-Aminobutanal + L-Glutamate | cytosol | 2.6.1.29, 2.6.1.82 | ygjG [EC55989_3487] | -
ABUTD: Aminobutyraldehyde dehydrogenase | 4-Aminobutanal + H2O + NAD+ => 4-Aminobutanoate + 2 H+ + NADH | cytosol | 1.2.1.19, 1.2.1.3, 1.2.1.- | ydcW [EC55989_1576] | -
ABTA: 4-aminobutyrate transaminase | 4-Aminobutanoate + 2-Oxoglutarate => L-Glutamate + Succinic semialdehyde | cytosol | 2.6.1.19 | gabT [EC55989_2930] or puuE [EC55989_1464] | -
ACGS: N-acetylglutamate synthase | Acetyl-CoA + L-Glutamate => N-Acetyl-L-glutamate + CoA + H+ | cytosol | 2.3.1.1 | argA [EC55989_3094] | -
ACGK: Acetylglutamate kinase | N-Acetyl-L-glutamate + ATP => N-Acetyl-L-glutamyl 5-phosphate + ADP | cytosol | 2.7.2.8 | argB [EC55989_4441] | -
AGPR: N-acetyl-g-glutamyl-phosphate reductase | N-Acetyl-L-glutamate 5-semialdehyde + NADP+ + Phosphate <=> N-Acetyl-L-glutamyl 5-phosphate + H+ + NADPH | cytosol | 1.2.1.38 | argC [EC55989_4440] | -
ACOTA: Acetylornithine transaminase | N2-Acetyl-L-ornithine + 2-Oxoglutarate <=> N-Acetyl-L-glutamate 5-semialdehyde + L-Glutamate | cytosol | 2.6.1.11 | astC [EC55989_1916] or argD [EC55989_3765] | -
NACODA: N-acetylornithine deacetylase | N-Acetyl-L-glutamate 5-semialdehyde + H2O => Acetate + L-Glutamate 5-semialdehyde | cytosol | - | argE [EC55989_4439] | -
G5SADs: L-glutamate 5-semialdehyde dehydratase (spontaneous) | L-Glutamate 5-semialdehyde => 1-Pyrroline-5-carboxylate + H2O + H+ | cytosol | - | none (spontaneous) | -
P5CD: 1-pyrroline-5-carboxylate dehydrogenase | 1-Pyrroline-5-carboxylate + 2 H2O + NAD+ => L-Glutamate + H+ + NADH | cytosol | 1.5.1.12, 1.2.1.88 | putA [EC55989_1125] | -
GLU5K: Glutamate 5-kinase | ATP + L-Glutamate => ADP + L-Glutamate 5-phosphate | cytosol | 2.7.2.11 | proB [EC55989_0266] | -
G5SD: Glutamate-5-semialdehyde dehydrogenase | L-Glutamate 5-phosphate + H+ + NADPH => L-Glutamate 5-semialdehyde + NADP+ + Phosphate | cytosol | 1.2.1.41 | proA [EC55989_0267] | -
UNK3: 2-keto-4-methylthiobutyrate transamination | 2-keto-4-methylthiobutyrate + L-Glutamate => 2-Oxoglutarate + L-Methionine | cytosol | 2.6.1.57, 2.6.1.5 | tyrB [EC55989_4547] | -
SOTA: Succinylornithine transaminase | 2-Oxoglutarate + N2-Succinyl-L-ornithine => L-Glutamate + N2-Succinyl-L-glutamate 5-semialdehyde | cytosol | 2.6.1.81 | astC [EC55989_1916] | -
SGSAD: Succinylglutamic semialdehyde dehydrogenase | H2O + NAD+ + N2-Succinyl-L-glutamate 5-semialdehyde => 2 H+ + NADH + N2-Succinyl-L-glutamate | cytosol | 1.2.1.71 | astD [EC55989_1914] | -
SGDS: Succinylglutamate desuccinylase | H2O + N2-Succinyl-L-glutamate => L-Glutamate + Succinate | cytosol | 3.5.1.96 | astE [EC55989_1912] | -
P5CR: Pyrroline-5-carboxylate reductase | 1-Pyrroline-5-carboxylate + 2 H+ + NADPH => NADP+ + L-Proline | cytosol | 1.5.1.2 | proC [EC55989_0395] | -
PROD2: Proline dehydrogenase | FAD + L-Proline => 1-Pyrroline-5-carboxylate + FADH2 + H+ | cytosol | 1.5.-.-, 1.5.99.8 | putA [EC55989_1125] | -
GHBDHx: Gamma-hydroxybutyrate dehydrogenase (NADH) | H+ + NADH + Succinic semialdehyde <=> Gamma-hydroxybutyrate + NAD+ | cytosol | 1.1.1.61 | EC55989_4353 | -
SSALx: Succinate-semialdehyde dehydrogenase (NAD) | H2O + NAD+ + Succinic semialdehyde => 2 H+ + NADH + Succinate | cytosol | 1.2.1.16, 1.2.1.24 | yneI [EC55989_1658] | -
SSALy: Succinate-semialdehyde dehydrogenase (NADP) | H2O + NADP+ + Succinic semialdehyde => 2 H+ + NADPH + Succinate | cytosol | 1.2.1.79, 1.2.1.16 | gabD [EC55989_2929] or yneI [EC55989_1658] | -
SPMS: Spermidine synthase | S-Adenosylmethioninamine + Putrescine => 5-Methylthioadenosine + H+ + Spermidine | cytosol | 2.5.1.16 | speE [EC55989_0114] | -
MTAN: Methylthioadenosine nucleosidase | 5-Methylthioadenosine + H2O => 5-Methylthio-D-ribose + Adenine | cytosol | 3.2.2.9, 3.2.2.16 | pfs [EC55989_0154] | -
GSPMDS: Glutathionylspermidine synthetase | ATP + Reduced glutathione + Spermidine => ADP + Glutathionylspermidine + H+ + Phosphate | cytosol | 6.3.1.8, 6.3.1.9 | gss [EC55989_3404] | -
GSPMDA: Glutathionylspermidine amidase | Glutathionylspermidine + H2O => Reduced glutathione + Spermidine | cytosol | 3.5.1.-, 3.5.1.78 | gss [EC55989_3404] | -
SPMDAT1: Spermidine acetyltransferase | Acetyl-CoA + Spermidine => N1-Acetylspermidine + CoA + H+ | cytosol | 2.3.1.57 | speG [EC55989_1749] | -
SPMDAT2: Spermidine acetyltransferase (N8) | Acetyl-CoA + Spermidine => CoA + H+ + N8-Acetylspermidine | cytosol | 2.6.1.29, 2.3.1.57 | speG [EC55989_1749] | -
AST: Arginine succinyltransferase | L-Arginine + Succinyl-CoA => CoA + H+ + N2-Succinyl-L-arginine | cytosol | 2.3.1.109 | astA [EC55989_1915] | -
SADH: Succinylarginine dihydrolase | 2 H2O + 2 H+ + N2-Succinyl-L-arginine => CO2 + 2 Ammonium + N2-Succinyl-L-ornithine | cytosol | 3.5.3.23 | astB [EC55989_1913] | -
ORNDC: Ornithine Decarboxylase | H+ + Ornithine => CO2 + Putrescine | cytosol | 4.1.1.17 | speC [EC55989_3258] | -
ADMDC: Adenosylmethionine decarboxylase | S-Adenosyl-L-methionine + H+ => S-Adenosylmethioninamine + CO2 | cytosol | 4.1.1.50 | speD [EC55989_0113] | -
APCS: Aminopropylcadaverine synthase | 1,5-Diaminopentane + S-Adenosylmethioninamine => 5-Methylthioadenosine + H+ + N-3-aminopropyl-1,5-diaminopentane | cytosol | 2.5.1.16 | speE [EC55989_0114] | -
AMPTASEPG: Aminopeptidase (pro-gly) | H2O + L-Prolinylglycine => Glycine + L-Proline | cytosol | - | pepA [EC55989_4818] or pepD [EC55989_0261] or pepB [EC55989_2808] or pepN [EC55989_0981] | -
ARGDCpp: Arginine decarboxylase | L-Arginine + H+ => Agmatine + CO2 | periplasm | 4.1.1.19 | speA [EC55989_3231] | -
CBPS: Carbamoyl-phosphate synthase (glutamine-hydrolysing) | 2 ATP + L-Glutamine + H2O + Bicarbonate => 2 ADP + Carbamoyl phosphate + L-Glutamate + 2 H+ + Phosphate | cytosol | 6.3.5.5 | carA [EC55989_0031] and carB [EC55989_0032] | -

Genes: astE, astD, gabT, puuE, ydcW, argB, argA, argE, astC, argD, speD, speB, argC, pepA, pepD, pepB, pepN, speE, adiA, speA, argH, argG, astA, carA, carB, proA, EC55989_4353, proB, gss, pfs, argI, putA, speC, ygjG, astB, speG, yneI, gabD, proC, tyrB